Caption: The biosynthesis pathway of the FAs in plants. ACC, acetyl-CoA carboxylase; ACP, acyl carrier protein; CoA, coenzyme-A; CPT, CDP-choline:diacylglycerol cholinephosphotransferase; DAG, diacylglycerol synthase; DGAT, diacylglycerol acyltransferase (DGAT1;DGAT2); DHAP, dihydroxyacetone phosphate; FAD2, oleoyl-phosphatidylcholine Δ-12 desaturase; FAD3, linoleoyl-phosphatidylcholine ω-3 desaturase; FAD6, Δ-12 desaturase; FAD7/8, ω-3 desaturase; FATA, stearoyl-ACP thioesterase A ; FATB, Palmitoyl-ACP thioesterase; FBP, fructose bisphosphate; GA3P, glyceraldehyde-3-phosphate; G3P, glycerol-3-phosphate; GPAT, glycerol-3-phosphate O acyltransferase; GPDH, glycerol-3-phosphate dehydrogenase; LPA, lysophosphatidic acid; LPAT, lyso PA acyltransferase); LPCAT, lyso PC acyltransferase; LPAP, lyso PA phosphatase; MAT, ACP-S-malonyl transferase; MGDG, galactolipid monogalactosyldiacylglycerol; KAS, beta-ketoacyl-ACP synthase (KAS I; KASII; KAS III); PA, phosphatidic acid; PACPD, palmitoleoyl-ACP Δ9-desaturase; PC, phosphatidylcholine; PDCT, phosphatidylcholine:diacylglycerol cholinephosphotransferase; PDH, pyruvate dehydrogenase; PEP, phosphoenolpyruvate; PK, pyruvate kinase; Pyr; pyruvate; SACPD, stearoyl-ACP Δ9-desaturase; TAG, triacylglycerol; TPI, triose-phosphate isomerase.
Paper: Jatropha curcas, a biofuel crop: Functional genomics for understanding metabolic pathways and genetic improvement. Fatemeh Maghuly, et al. Biotechnol J. 2013 Oct;8(10):1172-1182. PMC4065342, Figure 1
Pathway figure: Biosynthesis pathway of the FAs in plants
